Organism: Homo sapiens
Source: UniProt tissue, tissue

Members (2):
KLHL12, PGLYRP4

Category: Submandibular salivary gland